Kinetic measurements of one enzymatic reaction
Homo sapiens: leukotriene-B4 20-monooxygenase (EC 1.14.14.94).
  - forward direction; rate law Michaelis-Menten; pH 8, 37 °C; Km(20-CHO-Leukotriene B4) 1.2e-07 M, concentration(NADPH) 0.0001 M, concentration(20-CHO-Leukotriene B4) 0 to 4.8e-06 M, Vmax 8.333e-11 mol s^-1 g^-1
Homo sapiens: leukotriene-B4 20-monooxygenase (EC 1.14.14.94), CYP4F3 (Q08477). Source: Identification of an aldehyde dehydrogenase in the microsomes of human polymorphonuclear leukocytes that metabolizes 20-aldehyde leukotriene B4 (PMID 2549038).
  - forward direction; tissue polymorphonuclear leukocyte; rate law Michaelis-Menten; pH 8, 37 °C; Km(20-CHO-Leukotriene B4) 8e-08 M, concentration(20-CHO-Leukotriene B4) 0 to 4.8e-06 M, Vmax 5.667e-11 mol s^-1 g^-1, concentration(NADPH) 0.0001 M

Reaction: H+ + NADPH + O2 + 20-CHO-Leukotriene B4 <-> H2O + NADP+ + 20-COOH-Leukotriene B4 (SABIO-RK)